Organism: Rhodopseudomonas palustris (strain BisB18)

Sub-pathway: CO(2) and formate from oxalate
Step 1 of 2: Formyl-CoA:oxalate CoA-transferase, gene frc (RPC_1854), UniProt Q217M3, EC 2.8.3.16
  formyl-CoA + oxalate = oxalyl-CoA + formate [RHEA:16545]
  Evidence for the pathway: by sequence model

Pathway: oxalate degradation (metabolic intermediate degradation) in Rhodopseudomonas palustris (strain BisB18).
